Compound: Azafrin
KEGG compound C08581

[Properties]
  Formula: C27H38O4
  Exact mass: 426.2770
  Mol weight: 426.59

[Cross-references]
  CAS: 507-61-9
  PubChem: 10774
  KNApSAcK: C00003761
  NIKKAJI: J6.233B
